One subsystem of Moore2023 - Gloeocapsopsis dulcis model  (BioModels MODEL2303050001), a genome-scale metabolic model of Gloeocapsopsis dulcis: 2 reactions.
The model assigns no subsystems; reactions are grouped by the KEGG pathway of their KEGG reaction, so a group may be only a fragment of its pathway.

- H2O + 2-Oxepanone <-> H+ + 6-Hydroxyhexanoate in the cytosol. epsilon-Caprolactone lactonohydrolase (EC 3.1.1.-, 3.1.1.17), no gene assigned. KEGG R03751; MetaNetX MNXR108397.
- NAD + 4 H+ + (3S)-3-Hydroxyadipyl-CoA <-> NADH + 3-Oxoadipyl-CoA in the cytosol. (S)-3-hydroxyacyl-CoA:NAD+ oxidoreductase (EC 1.1.1.157, 1.1.1.35), no gene assigned. Rhea 34854; KEGG R06941; MetaNetX MNXR100555.

Subsystem: Caprolactam degradation